MNXR174486: insulinase

Reaction: Peptides (MNXM588971) = POLYPEPTIDE (MNXM733331)
Not balanced or not checked.
Compounds:
- Peptides (MNXM588971; seedM:cpd27839), *, charge 0, SMILES [*]
- POLYPEPTIDE (MNXM733331; seedM:cpd27803)
EC numbers: 3.4.24.56 (insulysin)

The same reaction in each source database:
- ModelSEED rxn18149 (insulinase; 3.4.24.56-RXN.c; IDE; insulin protease; insulin proteinase; insulin-degrading enzyme; insulin-degrading neutral proteinase; insulin-glucagon protease; insulin-specific protease; insulysin; metalloinsulinase): POLYPEPTIDE = Peptides
